DLX4 (distal-less homeobox 4)
Homo sapiens, OmniPath curated transcription factor targets

Targets, with the resources that list them (2):
- BRCA1 (BRCA1 DNA repair associated): CollecTRI, DoRothEA, ExTRI, TRRUST; PMID 20818429, 20877436, 21914189, 23303449
- HBB (hemoglobin subunit beta): CollecTRI, DoRothEA, ExTRI, HTRI, HTRIdb; PMID 11707330, 11909945, 15308321, 17133428, 18656399, 1984681
